A drug

[Properties]
* Formula: C17H20ClN3O3
* Exact mass: 349.1193
* Mol weight: 349.81

[Efficacy]
* Anti-emetic, Serotonin 5-HT3 receptor antagonist

[Pathways of the targets]
* Serotonergic synapse (hsa04726)

[Interactions]
* Drug interaction

[Class]
* Gastrointestinal agent
* DG01489  5-HT3-receptor antagonist
* DG01762  Antiemetic

This drug is Azasetron (INN).
KEGG drug D07481

[Classification]
* Drug groups > Gastrointestinal agent > DG01489  5-HT3-receptor antagonist > DG01521  Azasetron
* Drug groups > Gastrointestinal agent > DG01762  Antiemetic > DG01521  Azasetron
* Target-based classification of drugs > Ion channels > Ligand-gated ion channels > Serotonin > HTR3

[Comment]
* Chemical structure group: DG01521

[Cross-references]
* CAS: 123040-69-7
* PubChem: 51091806
* LigandBox: D07481
* NIKKAJI: J550.755C
